Reaction: 1,2-Diacyl-sn-glycerol(18:1(9Z)/16:2(9Z,12Z)) + UDP-alpha-D-galactose = 1,2-Diacyl-3-O-galactosyl-sn-glycerol(18:1(9Z)/16:2(9Z,12Z)) + UDP
Not balanced or not checked.

The same reaction in each source database:
- BiGG: H+ + UDP C9H11N2O12P2 + 1,2-Diacyl-3-O-galactosyl-sn-glycerol(18:1(9Z)/16:2(9Z,12Z)) = UDPgalactose + 1,2-Diacyl-sn-glycerol(18:1(9Z)/16:2(9Z,12Z))

Names: Monogalactosyldiacylglycerol synthase(18:1(9Z)/16:2(9Z,12Z))

Source identifiers: BiGG MGDGS_OLE_HDDE_h
MetaNetX MNXR159670
